Left side:
- 3-oxochola-4,17-dien-22-oyl-CoA [20-methyl-3-oxopregna-4,17-dien-21-oyl-CoA(4−)]: CHEBI:86020; formula C43H60N7O18P3S, charge -4; SMILES CC(C(=O)SCCNC(=O)CCNC(=O)[C@H](O)C(C)(C)COP(=O)([O-])OP(=O)([O-])OC[C@H]1O[C@@H](n2cnc3c(N)ncnc32)[C@H](O)[C@@H]1OP(=O)([O-])[O-])=C1CC[C@H]2[C@@H]3CCC4=CC(=O)CC[C@]4(C)[C@H]3CC[C@]12C
- H2O [water]: CHEBI:15377; formula H2O, charge 0; SMILES O
Right side:
- 17-hydroxy-3-oxochol-4-en-22-oyl-CoA [17-hydroxy-3-oxopregn-4-en-20-carboxy-CoA(4−)]: CHEBI:86028; formula C43H62N7O19P3S, charge -4; SMILES C[C@H](C(=O)SCCNC(=O)CCNC(=O)[C@H](O)C(C)(C)COP(=O)([O-])OP(=O)([O-])OC[C@H]1O[C@@H](n2cnc3c(N)ncnc32)[C@H](O)[C@@H]1OP(=O)([O-])[O-])C1(O)CC[C@H]2[C@@H]3CCC4=CC(=O)CC[C@]4(C)[C@H]3CC[C@@]21C
Reaction SMILES (left to right): [H][C@@]12CCC3=CC(=O)CC[C@]3(C)[C@@]1([H])CC[C@]1(C)C(=C(C)C(=O)SCCNC(=O)CCNC(=O)[C@H](O)C(C)(C)COP(=O)([O-])OP(=O)([O-])OC[C@H]3O[C@@H](N4C=NC5=C4N=CN=C5N)[C@H](O)[C@@H]3OP(=O)([O-])[O-])CC[C@@]21[H].[H]O[H]>>[H][C@@]12CCC3=CC(=O)CC[C@]3(C)[C@@]1([H])CC[C@]1(C)C(O)([C@]([H])(C)C(=O)SCCNC(=O)CCNC(=O)[C@H](O)C(C)(C)COP(=O)([O-])OP(=O)([O-])OC[C@H]3O[C@@H](N4C=NC5=C4N=CN=C5N)[C@H](O)[C@@H]3OP(=O)([O-])[O-])CC[C@@]21[H]
Status: approved, chemically balanced.

Enzymes curated in Swiss-Prot (2 proteins, 1 organisms):
- Mycobacterium tuberculosis (strain ATCC 25618 / H37Rv): chsH1, 3-oxo-4,17-pregnadiene-20-carboxyl-CoA hydratase beta subunit (I6XHI0; physiological direction left-to-right; experimental; PMID:25203216, PMID:31568719); chsH2, 3-oxo-4,17-pregnadiene-20-carboxyl-CoA hydratase alpha subunit (I6YGF8; physiological direction left-to-right; experimental; PMID:25203216, PMID:31568719)

Literature: PMID:25203216

These participants make up RHEA:46336: 3-oxochola-4,17-dien-22-oyl-CoA + H2O = 17-hydroxy-3-oxochol-4-en-22-oyl-CoA
